Target: TNFAIP8L3
Organism: Homo sapiens
Identifier: Q5GJ75
Protein name: Tumor necrosis factor alpha-induced protein 8-like protein 3

Regulation collected from pathway and interaction resources:
- AR (Androgen receptor) regulates transcription of TNFAIP8L3 [HTRIdb; PMID 20610535]

Intercellular roles and location: intracellular, plasma membrane